WNT7B: pathway-derived functional interactions
Reactome functional interaction network. Organism: Homo sapiens.

WNT7B acts on [catalysis] CTNNB1, DVL1, DVL2, DVL3.
WNT7B is acted on by [activation] TMED5.
WNT7B is acted on by [catalysis] PORCN.
WNT7B is functionally linked, without direction, to [same complex, shared input] FZD1, FZD10, FZD2, FZD3, FZD4, FZD5, FZD6, FZD7, FZD8, FZD9, LRP5, LRP6, WLS.
WNT7B is inhibited by (-) [inhibition] CER1, SFRP4.